Candidate Homo sapiens genes, from OCR of the figure and alias matching: SETDB1, RAN, SUMO1, MAP2K3, MAPK14, MAP3K1, MAPK12, PARN, MAK, ATR, ATM

Caption: GTF3A differentially expressed genes pathway developed by MetaCore. Experimental data from TCGA were linked to and visualized on pathway maps as thermometer-like figures. To study the gene networks and signaling pathways that could be affected by the chosen genes, we exported genes expressed with GTF3A and then uploaded them to the MetaCore platform for a path analysis. The MetaCore pathway analysis indicated that the “DNA damage_ATM/ATR regulation of G2M checkpoint cytoplasmic signaling”-related pathway was correlated with colorectal cancer development.
Paper: Comprehensive Analysis of Prognostic and Genetic Signatures for General Transcription Factor III (GTF3) in Clinical Colorectal Cancer Patients Using Bioinformatics Approaches. Gangga Anuraga, et al. Curr Issues Mol Biol. 2021 Jun;43(1):2-20. PMC8935981, F7
Pathway figure: Comprehensive Analysis of Prognostic and Genetic Signatures for General Transcription Factor III (GTF3) in Clinical Colorectal Cancer Patients Using Bioinformatics Approaches
